Metiamide Action Pathway
Source: PathBank, through Pathway Commons. Organism: Homo sapiens.
Genes (5): ATP4A, ATP4B, CA1, CLCNKA, CLIC2
Small molecules (5): carbon dioxide; chloride; hydrogencarbonate; hydron; water
These relations were computed from reaction records, so a cited paper may support only one of the underlying steps.

Relations between its molecules:
- Each of water, carbon dioxide is consumed under control of CA1 [PMID 7574487, 11101628, 11172051, 11676494, 14600151].
- water is used to produce hydron; hydrogencarbonate [PMID 7011879, 7574487, 7672338, 10677517, 10938543, 11101628 and 10 more].
- carbon dioxide is used to produce hydron; hydrogencarbonate [PMID 120192, 234739, 1311094, 1554744, 2111324, 2169869 and 48 more].
- CA1 controls production of hydron; hydrogencarbonate [PMID 7574487, 11101628, 11172051, 11676494, 14600151].
- water reacts with carbon dioxide [PMID 7011879, 7574487, 7672338, 10677517, 10938543, 11101628 and 10 more].
- CLCNKA controls transport of the chemical chloride [PMID 1315307, 1321750, 1379744, 1664410, 1849271, 2155780 and 47 more].
- CLIC2 controls transport of the chemical chloride.
- Found in complexes with one another: ATP4A, ATP4B [PMID 14681455, 17255364, 19064992].